Reaction: NADP+ + sn-Glycerol 3-phosphate <-> D-Glyceraldehyde 3-phosphate + H+ + NADPH (SABIO-RK)
KEGG Reaction: R00845
MetaNetX Reaction: MNXR147071
Rhea Reaction: 19776
MetaCyc Reaction: 1.1.1.177-RXN

Bos taurus: aldehyde reductase (EC 1.1.1.21).
  - NADPH + H+ + D-Glyceraldehyde 3-phosphate => sn-Glycerol 3-phosphate + NADP+; rate law Sequential ordered Bi Bi; recombinant; pH 6.2, 37 °C; Km(D-Glyceraldehyde 3-phosphate) 0.0002 M, Kd(NADPH) 5.41e-06 ± 5e-07 M, Km(NADPH) 8.2e-06 ± 1e-06 M, kcat 0.08 s^-1, Vmax 2.333e-07 mol s^-1 g^-1, kcat/Km(D-Glyceraldehyde 3-phosphate) 400 M^-1 s^-1, concentration(NADPH) 0 to 5e-05 M